Lgals3: innate immunity interactions
Curated in InnateDB. Organism: Mus musculus.

Cubn interacts with Lgals3 (physical association). anti bait coimmunoprecipitation, placenta, PMID 11856751; affinity chromatography technology, PMID 11856751
GEMIN4 physically interacts with Lgals3 (physical interaction). pull down, PMID 11522829
Hif1a interacts with Lgals3 (transcriptional regulation). chromatin immunoprecipitation assay, fibroblast, embryonic fibroblast cell line, PMID 17592963
Lgals3 interacts with Cyhr1 (physical association). two hybrid, PMID 10745073; coimmunoprecipitation, fibroblast, embryonic fibroblast cell line, PMID 10745073; affinity chromatography technology, PMID 10745073
Lgals3 interacts with GTF2I (physical association). pull down, epithelial cell, cervical cancer cell line, PMID 18662664
Lgals3 interacts with Itgb1 (physical association). coimmunoprecipitation, endothelial cell, aortic endothelial cell line, PMID 15181153
Lgals3 interacts with Mag (physical association). solid phase assay, PMID 7539053
Lgals3 interacts with Ncoa3 (physical association). two hybrid, PMID 14611647
Lgals3 interacts with Pias1 (physical association). two hybrid, PMID 14611647
Lgals3 interacts with Pou2af1 (physical association). two hybrid, epithelial cell, embryonic kidney cell line, PMID 16565088
Lgals3 interacts with Sufu (physical association). two hybrid, PMID 14611647
Lgals3 interacts with Tnc (physical association). solid phase assay, PMID 7539053
Lgals3 interacts with Tnr (physical association). solid phase assay, PMID 7539053
Lgals3 interacts with Vcam1 (physical association). coimmunoprecipitation, fibroblast, embryonic fibroblast cell line, PMID 19858221
Lgals3 physically associates with Lgals3 (physical association). two hybrid, PMID 14611647
Uaca interacts with Lgals3 (physical association). two hybrid, PMID 14961764; affinity chromatography technology, PMID 14961764